XMP biosynthesis via de novo pathway in Saccharomyces cerevisiae (strain ATCC 204508 / S288c) (Baker's yeast)

Class: Purine metabolism

Sub-pathway: XMP from IMP
Step 1 of 1: Putative inosine-5'-monophosphate dehydrogenase 1, gene IMD1 (YAR073W), UniProt P39567, EC 1.1.1.205
  IMP + NAD(+) + H2O = XMP + NADH + H(+) [RHEA:11708]
  Cofactors: K(+)
  Location: Cytoplasm
  Evidence for the pathway: by similarity
Step 1 of 1: Inosine-5'-monophosphate dehydrogenase 2, gene IMD2 (YHR216W), UniProt P38697, EC 1.1.1.205
  IMP + NAD(+) + H2O = XMP + NADH + H(+) [RHEA:11708]
  Cofactors: K(+)
  Regulation: Mycophenolic acid (MPA) is a non-competitive inhibitor that prevents formation of the closed enzyme conformation by binding to the same site as the amobile flap. In contrast, mizoribine monophosphate (MZP) is a competitive inhibitor that induces the closed conformation. MPA is a potent inhibitor of mammalian IMPDHs but a poor inhibitor of the bacterial enzymes. MZP is a more potent inhibitor of bacterial IMPDH.
  Location: Cytoplasm
  Evidence for the pathway: by sequence model
Step 1 of 1: Inosine-5'-monophosphate dehydrogenase 3, gene IMD3 (YLR432W), UniProt P50095, EC 1.1.1.205
  IMP + NAD(+) + H2O = XMP + NADH + H(+) [RHEA:11708]
  Cofactors: K(+)
  Regulation: Mycophenolic acid (MPA) is a non-competitive inhibitor that prevents formation of the closed enzyme conformation by binding to the same site as the amobile flap. In contrast, mizoribine monophosphate (MZP) is a competitive inhibitor that induces the closed conformation. MPA is a potent inhibitor of mammalian IMPDHs but a poor inhibitor of the bacterial enzymes. MZP is a more potent inhibitor of bacterial IMPDH.
  Location: Cytoplasm
  Function: Catalyzes the conversion of inosine 5'-phosphate (IMP) to xanthosine 5'-phosphate (XMP), the first committed and rate-limiting step in the de novo synthesis of guanine nucleotides, and therefore plays an important role in the regulation of cell growth.
  Evidence for the pathway: by sequence model
Step 1 of 1: Inosine-5'-monophosphate dehydrogenase 4, gene IMD4 (YML056C), UniProt P50094, EC 1.1.1.205
  IMP + NAD(+) + H2O = XMP + NADH + H(+) [RHEA:11708]
  Cofactors: K(+)
  Regulation: Mycophenolic acid (MPA) is a non-competitive inhibitor that prevents formation of the closed enzyme conformation by binding to the same site as the amobile flap. In contrast, mizoribine monophosphate (MZP) is a competitive inhibitor that induces the closed conformation. MPA is a potent inhibitor of mammalian IMPDHs but a poor inhibitor of the bacterial enzymes. MZP is a more potent inhibitor of bacterial IMPDH.
  Location: Cytoplasm
  Evidence for the pathway: by sequence model
